Relations of Homo sapiens ATP6V1A in HumanCyc, through Pathway Commons
Pathway Commons derived these pairs by rule from the database's reactions. Any PMIDs belong to those reactions, and may not test the pair.

ATP6V1A catalyses a step that follows the step catalysed by AK1 [PMID 40615, 9572882, 9916796, 10888887, 11912132, 17662945 and 3 more]; AK2 [PMID 9572882, 9916796, 10888887, 18157129, 18632794, 19113919]; AK3 [PMID 9572882, 9916796, 10888887, 18157129, 18632794, 19113919]; AK4 [PMID 9572882, 9916796, 10888887, 18157129, 18632794, 19113919]; AK5 [PMID 9572882, 9916796, 10215863, 10888887, 18157129, 18632794 and 1 more]; AK7 [PMID 9572882, 9916796, 10888887, 18157129, 18632794, 19113919]; AK8 [PMID 9572882, 9916796, 10888887, 18157129, 18632794, 19113919]; DNM1 [PMID 9572882, 9916796, 10888887, 18157129, 18632794, 19113919]; DNM1L [PMID 9572882, 9916796, 10888887, 18157129, 18632794, 19113919]; DNM2 [PMID 9572882, 9916796, 10888887, 18157129, 18632794, 19113919]; DNM3 [PMID 9572882, 9916796, 10888887, 18157129, 18632794, 19113919]; GUK1 [PMID 177353, 211390, 6248551, 8663313, 9572882, 9916796 and 5 more]; LHPP [PMID 9572882, 9916796, 10888887, 18157129, 18632794, 19113919]; LSG1 [PMID 9572882, 9916796, 10888887, 18157129, 18632794, 19113919]; MTG1 [PMID 9572882, 9916796, 10888887, 18157129, 18632794, 19113919]; NADK [PMID 9572882, 9916796, 10888887, 11594753, 18157129, 18632794 and 1 more]; NAXD [PMID 9572882, 9916796, 10888887, 18157129, 18632794, 19113919 and 1 more]; NME1 [PMID 9572882, 9916796, 9924799, 10224039, 10888887, 12628346 and 3 more]; NME2 [PMID 9572882, 9916796, 9924799, 10224039, 10888887, 12628346 and 3 more]; NME2P1 [PMID 9572882, 9916796, 10888887, 18157129, 18632794, 19113919]; NME3 [PMID 9572882, 9916796, 10224039, 10888887, 12628346, 18157129 and 2 more]; NME4 [PMID 9098850, 9572882, 9916796, 10224039, 10888887, 12628346 and 3 more]; NME5 [PMID 9572882, 9916796, 10224039, 10888887, 12628346, 18157129 and 2 more]; NME6 [PMID 9572882, 9916796, 10224039, 10888887, 12628346, 18157129 and 2 more]; NME7 [PMID 9572882, 9916796, 10224039, 10888887, 12628346, 18157129 and 2 more].
ATP6V1A catalyses a step that follows the step catalysed by NOCT [PMID 9572882, 9916796, 10888887, 18157129, 18632794, 19113919 and 1 more]; NTPCR [PMID 9572882, 9916796, 10888887, 17291528, 18157129, 18632794 and 1 more]; PPA1 [PMID 9572882, 9916796, 10888887, 18157129, 18632794, 19113919]; PPA2 [PMID 9572882, 9916796, 10888887, 18157129, 18632794, 19113919]; PRUNE1 [PMID 9572882, 9916796, 10888887, 18157129, 18632794, 19113919].
ATP6V1A catalyses a step that precedes the step catalysed by ADCY1 [PMID 9572882, 9916796, 10888887, 18157129, 18632794, 19113919]; ADCY10 [PMID 9572882, 9916796, 10888887, 18157129, 18632794, 19113919]; ADCY2 [PMID 9572882, 9916796, 10888887, 18157129, 18632794, 19113919]; ADCY3 [PMID 9572882, 9916796, 10888887, 18157129, 18632794, 19113919]; ADCY4 [PMID 9572882, 9916796, 10888887, 18157129, 18632794, 19113919]; ADCY5 [PMID 9572882, 9916796, 10888887, 18157129, 18632794, 19113919]; ADCY6 [PMID 9572882, 9916796, 10888887, 18157129, 18632794, 19113919]; ADCY7 [PMID 9572882, 9916796, 10888887, 18157129, 18632794, 19113919]; ADCY8 [PMID 9572882, 9916796, 10888887, 18157129, 18632794, 19113919]; ADCY9 [PMID 9572882, 9916796, 10888887, 18157129, 18632794, 19113919]; CGAS [PMID 9572882, 9916796, 10888887, 18157129, 18632794, 19113919 and 1 more]; ENTPD1 [PMID 8529670, 8955160, 9572882, 9916796, 10888887, 18157129 and 2 more]; ENTPD3 [PMID 9572882, 9916796, 10888887, 18157129, 18632794, 19113919]; ENTPD8 [PMID 9572882, 9916796, 10888887, 18157129, 18632794, 19113919]; NADK [PMID 9572882, 9916796, 10888887, 11594753, 18157129, 18632794 and 1 more]; NME1 [PMID 9572882, 9916796, 9924799, 10224039, 10888887, 12628346 and 3 more]; NME2 [PMID 9572882, 9916796, 9924799, 10224039, 10888887, 12628346 and 3 more]; NME2P1 [PMID 9572882, 9916796, 10888887, 18157129, 18632794, 19113919]; NME3 [PMID 9572882, 9916796, 10224039, 10888887, 12628346, 18157129 and 2 more]; NME4 [PMID 9098850, 9572882, 9916796, 10224039, 10888887, 12628346 and 3 more]; NME5 [PMID 9572882, 9916796, 10224039, 10888887, 12628346, 18157129 and 2 more]; NME6 [PMID 9572882, 9916796, 10224039, 10888887, 12628346, 18157129 and 2 more]; NME7 [PMID 9572882, 9916796, 10224039, 10888887, 12628346, 18157129 and 2 more]; OAS1 [PMID 3753689, 9572882, 9916796, 10888887, 18157129, 18632794 and 1 more]; OAS2 [PMID 3350819, 9572882, 9916796, 10888887, 18157129, 18632794 and 1 more].
ATP6V1A catalyses a step that precedes the step catalysed by OAS3 [PMID 3350819, 9572882, 9880533, 9916796, 10888887, 18157129 and 2 more].